FCAMR: pathway-derived functional interactions
Reactome functional interaction network. Organism: Homo sapiens.

FCAMR is functionally linked, without direction, to [same complex, shared input] IGHA1, IGHA2, IGHV, IGHV1-2, IGHV1-46, IGHV1-69, IGHV2-5, IGHV2-70, IGHV3-11, IGHV3-13, IGHV3-23, IGHV3-30, IGHV3-33, IGHV3-48, IGHV3-53, IGHV3-7, IGHV3-9, IGHV4-34, IGHV4-39, IGHV4-59, IGHV7-81, IGKC, IGKV1-12, IGKV1-16, IGKV1-17, IGKV1-33, IGKV1-39, IGKV1-5, IGKV1D-12, IGKV1D-16, IGKV2-29, IGKV2-30, IGKV2D-28, IGKV2D-30, IGKV2D-40, IGKV3-11, IGKV3-15, IGKV3-20, IGKV3D-20, IGKV4-1, IGKV5-2, IGLC1, IGLC2, IGLC3, IGLC6, IGLC7, IGLV, IGLV1-40, IGLV1-44, IGLV1-47, IGLV1-51, IGLV2-11, IGLV2-14, IGLV2-23, IGLV2-8, IGLV3-1, IGLV3-19, IGLV3-21, IGLV3-25, IGLV3-27, IGLV6-57, IGLV7-43, JCHAIN, V1-11, V1-13, V1-16, V1-20, V1-3, V1-5, V1-7, V1-9, V2-11, V2-15, V2-17, V2-19, V2-8, V3-2, V3-3, V3-4, V4-1, V4-2, V4-6, V5-1, V5-4, V5-6.